Possible Homo sapiens genes, matched automatically to the figure's text: RDH12, MTAP, ALG10, CHSY1, TYMP, GAPDHS, PRODH, OLAH, ITPKA, DBH
Possible Mus musculus genes, matched automatically to the figure's text: Rdh12, Mtap, Chsy1, Tymp, Gapdhs, Prodh, Olah, Itpka, Dbh

Caption: KEGG analysis of upregulated and downregulated promoter DMGs showing involvement in a metabolic pathway. (Red, hypermethylated genes; green, hypomethylated genes; white, KEGG pathways)
Paper: Genome-wide DNA methylation analysis in lung fibroblasts co-cultured with silica-exposed alveolar macrophages. Juan Li, et al. Respir Res. 2017;18:91. PMC5429546, F4
Pathway figure: KEGG analysis of upregulated and downregulated promoter DMGs showing involvement in a metabolic pathway
